EC 2.1.1.401: nicotinate methyltransferase

Reaction catalysed:
- nicotinate + S-adenosyl-L-methionine = methyl nicotinate + S-adenosyl-L-homocysteine
Comments:
- The enzyme has been characterized from the plant Arabidopsis thaliana.
- The product, methyl nicotinate, is involved in the transport of nicotinate to different parts of the plant.
Class: Transferases (EC 2.-.-.-) > Transferring one-carbon groups (EC 2.1.-.-) > Methyltransferases (EC 2.1.1.-)
Rhea reactions: nicotinate + S-adenosyl-L-methionine = methyl nicotinate + S-adenosyl-L-homocysteine (RHEA:85447)
Cofactors recorded on its proteins: Mg(2+) (1)
Pathways recorded on its proteins:
- Cofactor biosynthesis; nicotinate metabolism (1)

Swiss-Prot proteins (1 in 1 organisms):
- Arabidopsis thaliana (Mouse-ear cress): NAMT1 (F4JW89)
